MNXR157106: Exchange of Sphingomyelin (D18:1/17:0)

Reaction: Sm (D18:1/17:0), Sphingomyelin [side 1] = Sm (D18:1/17:0), Sphingomyelin [side 2]
Mass and charge balanced. Transport between compartments.
Compounds:
- Sm (D18:1/17:0), Sphingomyelin (MNXM744891; biggM:sphmyln18117_hs), C40H82N2O6P, charge 1, SMILES CCCCCCCCCCCCC/C=C/C(O)C(COP(=O)(O)OCC[N+](C)(C)C)NC(=O)CCCCCCCCCCCCCCCC

The same reaction in each source database:
- BiGG EX_sphmyln18117_hs_e (Exchange of Sphingomyelin (D18:1/17:0)): Sm (D18:1/17:0), Sphingomyelin [model boundary] = Sm (D18:1/17:0), Sphingomyelin [extracellular]
- BiGG SPHMYLN18117_hs_SECt (Transport of Sphingomyelin (D18:1/17:0)): Sm (D18:1/17:0), Sphingomyelin [extracellular] = Sm (D18:1/17:0), Sphingomyelin [cytosol]
